Ankrah2021 - Genome scale metabolic model of Drosophila gut microbe Lactobacillus brevis (BioModels MODEL2002040005): Vitamin B6 (pyridoxine) metabolism
Organism: Levilactobacillus brevis
1 reaction and 1 gene.

1. Pyridoxal 5-phosphate phosphatase (PYDXPP), EC 3.1.3.74
   H2O + Pyridoxal 5-phosphate => Phosphate + Pyridoxal  (cytoplasm)
   Genes: non-geneassociatedreaction